Candidate Homo sapiens genes, from OCR of the figure and alias matching: BMP4, BMP5, GDF2, BMP15, BMP10, BMP1, BMP2, BMP3, BMP6, BMP7, BMP8B, GDF1, GDF5, GDF3, GDF7, BMP8A, GDF6, BMPR2, SMAD1, SMAD2, SMAD5, SMAD6, SMAD9, SMAD3, SMAD4, SMAD7, RUNX2

Caption: In the BMP pathway, BMP triggers Smad proteins, which then either directly or through RUNX2 transactivate osteoblastogenic genes [].
Paper: Mechanisms of the Osteogenic Switch of Smooth Muscle Cells in Vascular Calcification: WNT Signaling, BMPs, Mechanotransduction, and EndMT. John Tyson, et al. Bioengineering (Basel). 2020 Sep;7(3):88. PMC7552614, F4
Pathway figure: In the BMP pathway, BMP triggers Smad proteins, which then either directly or through RUNX2 transactivate osteoblastogenic genes
